# NRN1
Organism: Homo sapiens
Identifier: Q9NPD7
Protein name: Neuritin

Regulation collected from pathway and interaction resources:
- AR (Androgen receptor) regulates transcription of NRN1 [HTRIdb; PMID 20610535]
- CREB1 (Cyclic AMP-responsive element-binding protein 1) induces transcription of NRN1 [ExTRI, NTNU.Curated; PMID 14664806]
- EPAS1 (Endothelial PAS domain-containing protein 1) regulates transcription of NRN1 [PAZAR; PMID 20061373]

Intercellular roles and location: cell surface, ecm, ligand, plasma membrane, receptor, transmembrane